Reaction: Tryptophanyl-Methionyl-Valine [side 1] = Tryptophanyl-Methionyl-Valine [side 2]
Mass and charge balanced. Transport between compartments.
Compounds:
- Tryptophanyl-Methionyl-Valine (MNXM744943; biggM:trpmetval), C21H30N4O4S, charge 0, SMILES CSCC[C@H](NC(=O)[C@H](N)CC1=CNC2=C1C=CC=C2)C(=O)N[C@@H](C(=O)O)C(C)C

The same reaction in each source database:
- BiGG: Tryptophanyl-Methionyl-Valine [model boundary] = Tryptophanyl-Methionyl-Valine [extracellular]

Names: Exchange of TrpMetVal

Source identifiers: BiGG EX_trpmetval_e
MetaNetX MNXR157182
